1-butanol autotrophic biosynthesis (engineered)

Organisms with evidence: Homo sapiens, Escherichia coli str. K-12 substr. MG1655, [Candida] boidinii, Thermotoga maritima, Mycoplasmoides pneumoniae M129, Spinacia oleracea, Lactobacillus delbrueckii subsp. bulgaricus, Synechocystis sp. PCC 6803, Arabidopsis thaliana, Lactococcus lactis, Methanocaldococcus jannaschii, Methanothermobacter thermautotrophicus str. Delta H, Pyrococcus woesei, Pyrococcus furiosus, Enterococcus faecalis, Escherichia coli B, Rhodospirillum rubrum, Thermococcus kodakarensis, Zea mays, Synechococcus elongatus PCC 7942 = FACHB-805, Saccharomyces cerevisiae, Hevea brasiliensis, Streptococcus mutans, Lactiplantibacillus plantarum, Methylorubrum extorquens AM1, Thermoproteus tenax, Streptococcus sanguinis, Ascaris suum, Pseudomonas simiae, Clostridium kluyveri, Cupriavidus necator, Metallosphaera sedula, Cereibacter sphaeroides, Clostridium acetobutylicum ATCC 824, Methylibium petroleiphilum PM1, Methanothermococcus thermolithotrophicus, Clostridium acetobutylicum, Clostridium beijerinckii, Pseudomonas putida, Euglena gracilis, Saccharomyces cerevisiae S288C, Chlamydomonas reinhardtii, Synechocystis sp. PCC 6803 substr. Kazusa, Escherichia coli K-12
Source: MetaCyc
The source copy stores no step order; order and directions below are inferred from shared metabolites.

Reactions in order:
1. 3-phospho-D-glycerate + ATP <=> 3-phospho-D-glyceroyl phosphate + ADP (EC 2.7.2.3; PHOSGLYPHOS-RXN)
   enzyme: phosphoglycerate kinase [Homo sapiens], encoded by PGK2 (P07205); located in cytosol
   enzyme: phosphoglycerate kinase [Escherichia coli], encoded by pgk (b2926); cofactors: Mg2+; located in cytosol
   enzyme: phosphoglycerate kinase [Candida boidinii], encoded by PGK (Q5KTR2)
   enzyme: phosphoglycerate kinase [Thermotoga maritima], encoded by pgk (TM_0689); located in cytosol
   enzyme: 3-phosphoglycerate kinase, gene not recorded (protein cytosolic 3-phosphoglycerate kinase); inhibited by ATP
   enzyme: phosphoglycerate kinase [Mycoplasma pneumoniae], encoded by pgk (MPN_429); located in cytosol
   enzyme: phosphoglycerate kinase [Homo sapiens], encoded by PGK1 (MIG10)
   enzyme: 3-phosphoglycerate kinase [Spinacia oleracea], encoded by PGK1 (P29409); inhibited by ATP; located in chloroplast
   enzyme: phosphoglycerate kinase [Lactobacillus delbrueckii], encoded by pgk (O32756)
   enzyme: phosphoglycerate kinase [Synechocystis sp. PCC 6803], encoded by pgk; located in cytosol
   follows step 13
2. 3-phospho-D-glyceroyl phosphate + NADPH + H+ => D-glyceraldehyde 3-phosphate + phosphate + NADP+ (EC 1.2.1.13; 1.2.1.13-RXN)
   enzyme: glyceraldehyde-3-phosphate dehydrogenase [Arabidopsis thaliana], encoded by GapA-1 (At3g26650)
3. D-glyceraldehyde 3-phosphate <=> glycerone phosphate (EC 5.3.1.1; TRIOSEPISOMERIZATION-RXN)
   enzyme: triosephosphate isomerase [Lactococcus lactis], encoded by tpiA (LL1134)
   enzyme: D-glyceraldehyde-3-phosphate aldose-ketose-isomerase [Methanocaldococcus jannaschii], encoded by tpiA (MJ1528)
   enzyme: triosephosphate isomerase [Lactobacillus delbrueckii], encoded by tpiA (O32757)
   enzyme: triose phosphate isomerase, gene not recorded (protein cytosolic triose phosphate isomerase); inhibited by β-D-fructose 1,6-bisphosphate, 2-phosphoglycolate, succinate, ATP, citrate, 2-phospho-D-glycerate (competitive), 2,3-diphospho-D-glycerate (competitive), β-D-glucose 6-phosphate, β-D-fructofuranose 6-phosphate, 3-phospho-D-glycerate (competitive), α-D-glucopyranose 1-phosphate, phosphoenolpyruvate (competitive), chloroacetol-phosphate (irreversible)
   enzyme: triosephosphate isomerase [Methanothermobacter thermautotrophicus], encoded by tpiA (MTH_1041)
   enzyme: triosephosphate isomerase [Thermotoga maritima], encoded by pgk (TM_0689); located in cytosol
   enzyme: triosephosphate isomerase [Synechocystis sp. PCC 6803], encoded by tpiA (Q95554)
   enzyme: triosephosphate isomerase [Homo sapiens], encoded by TPI1 (P60174)
   enzyme: triose phosphate isomerase [Pyrococcus woesei], encoded by tpiA (P62003)
   enzyme: triosephosphate isomerase [Mycoplasma pneumoniae], encoded by tpiA (MPN_629)
   enzyme: triosephosphate isomerase, gene not recorded (protein cytosolic triosephosphate isomerase); inhibited by iodoacetate, arsenate (competitive), 2-phosphoglycolate (competitive), copper sulfate, p-hydroxymercuribenzoate
   enzyme: triose-phosphate isomerase [Arabidopsis thaliana], encoded by CTIMC (At3g55440); inhibited by glutathione disulfide
   enzyme: triosephosphate isomerase, gene not recorded (protein plastidic triosephosphate isomerase); inhibited by p-hydroxymercuribenzoate, copper sulfate, iodoacetate, arsenate (competitive), 2-phospho-D-glycerate (competitive)
   enzyme: triose-phosphate isomerase [Escherichia coli], encoded by tpiA (b3919); inhibited by 2-phosphoglycolate (competitive); located in cytosol
4. glycerone phosphate + D-glyceraldehyde 3-phosphate <=> β-D-fructose 1,6-bisphosphate (EC 4.1.2.13; F16ALDOLASE-RXN)
   enzyme: fructose-1,6-bisphosphate aldolase, gene not recorded (protein cytosolic fructose-bisphosphate aldolase)
   enzyme: D-fructose-1,6-bisphosphate D-glyceraldehyde-3-phosphate-lyase (glycerone-phosphate-forming) [Methanocaldococcus jannaschii], encoded by MJ1585
   enzyme: fructose-1,6-bisphosphate aldolase, gene not recorded (protein fructose-1,6-bisphosphate aldolase subunit); inhibited by D-ribose 5-phosphate (competitive), AMP (competitive), ADP (competitive), ATP
   enzyme: fructose bisphosphate aldolase, gene not recorded (protein fructose bisphosphate aldolase subunit); inhibited by EDTA
   enzyme: fructose-bisphosphate aldolase [Homo sapiens], encoded by ALDOC (P09972), ALDOA (P04075)
   enzyme: fructose-1,6-bisphosphate aldolase [Spinacia oleracea], encoded by FBA2 (P16096); located in chloroplast
   enzyme: fructose-1,6-bisphosphate aldolase, gene not recorded; activated by D-ribose 5-phosphate; inhibited by L-dehydro-ascorbate, phosphoenolpyruvate, D-gluconate 6-phosphate
   enzyme: fructose-bisphosphate aldolase, gene not recorded
   enzyme: fructose bisphosphate aldolase [Escherichia coli], encoded by fbaA (b2925); cofactors: Zn2+; activated by ammonium, K+; inhibited by Ni2+, EDTA; located in cell wall (sensu Gram-negative Bacteria), inner membrane (sensu Gram-negative Bacteria), cytosol
   enzyme: fructose-1,6-bisphosphate aldolase [Methanocaldococcus jannaschii], encoded by aroA' (MJ0400)
   enzyme: fructose-bisphosphate aldolase, gene not recorded; cofactors: Zn2+
   enzyme: fructose-1,6-bisphosphate aldolase [Spinacia oleracea], encoded by FBA1 (P29356); located in cytosol
   enzyme: fructose-bisphosphate aldolase [Escherichia coli], encoded by fbaB (b2097); activated by citrate; inhibited by borohydride (irreversible); located in cytosol
   enzyme: fructose-1,6-bisphosphate aldolase [Pyrococcus furiosus], encoded by fba (PF1956); activated by citrate
   enzyme: D-fructose 1,6-bisphosphate aldolase, gene not recorded (protein fructose-1,6-biphosphate aldolase); inhibited by glycerone phosphate (competitive)
   enzyme: fructose-bisphosphate aldolase [Mycoplasma pneumoniae], encoded by fba (MPN_025)
   enzyme: fructose-bisphosphate aldolase [Homo sapiens], encoded by ALDOB (P05062); located in cytoplasm
   enzyme: fructose-bisphosphate aldolase [Enterococcus faecalis], encoded by fba
   enzyme: fructose-bisphosphate aldolase [Synechocystis sp. PCC 6803], encoded by fbaA (sll0018), fbaB (slr0943)
   follows step 2
5. β-D-fructose 1,6-bisphosphate + H2O => β-D-fructofuranose 6-phosphate + phosphate (EC 3.1.3.11; F16BDEPHOS-RXN)
   enzyme: fructose-1,6-bisphosphatase [Arabidopsis thaliana], encoded by FINS1 (At1g43670); located in cytoplasm, nucleus
   enzyme: fructose-1,6-bisphosphatase [Escherichia coli], encoded by fbp (b4232); cofactors: Mg2+; activated by sulfate, citrate, phosphoenolpyruvate; inhibited by β-D-glucose 6-phosphate, β-D-fructose 2,6-bisphosphate (competitive), phosphoenolpyruvate, AMP (noncompetitive); located in cytosol
   enzyme: fructose-1,6-bisphosphatase [Homo sapiens], encoded by FBP1 (P09467), FBP2 (O00757)
   enzyme: fructose 1,6-bisphosphatase [Synechocystis sp. PCC 6803], encoded by slr2094; inhibited by AMP
   enzyme: fructose-1,6-bisphosphatase [Escherichia coli], encoded by glpX (b3925); cofactors: Mn2+; activated by phosphoenolpyruvate; inhibited by phosphate (competitive), ADP, Li+; located in cytosol
   enzyme: fructose 1,6-bisphosphatase [Arabidopsis thaliana], encoded by HCEF1 (At3g54050); located in chloroplast stroma, chloroplast
   enzyme: fructose-1,6-biphosphate phosphatase [Escherichia coli], encoded by phoA (b0383); located in periplasm (sensu Gram-negative Bacteria)
   enzyme: fructose 1,6-bisphosphatase [Escherichia coli], encoded by ybhA (b0766); cofactors: Mg2+; located in cytosol
   enzyme: fructose-1,6-bisphosphatase [Escherichia coli], encoded by yggF (b2930); cofactors: Mn2+; activated by L-dithiothreitol; inhibited by phosphate, Li+, potassium chloride, ATP; located in cytosol
   enzyme: fructose 1,6-bisphosphatase [Synechocystis sp. PCC 6803], encoded by fbp (slr0952)
6. β-D-fructofuranose 6-phosphate + D-glyceraldehyde 3-phosphate <=> D-erythrose 4-phosphate + D-xylulose 5-phosphate (EC 2.2.1.1; 2TRANSKETO-RXN)
   enzyme: D-fructose 6-phosphate:D-glyceraldehyde-3-phosphate glycolaldehydetransferase, gene not recorded (protein transketolase)
   enzyme: transketolase [Escherichia coli], encoded by tktA (b2935); cofactors: thiamine diphosphate, Mn2+; inhibited by superoxide (irreversible); located in cytosol
   enzyme: transketolase [Mycoplasma pneumoniae], encoded by tktA (MPN_082); cofactors: thiamine diphosphate
   enzyme: transketolase [Escherichia coli], encoded by tktB (b2465); located in cytosol
   enzyme: D-fructose 6-phosphate:D-glyceraldehyde-3-phosphate glycolaldehydetransferase [Synechocystis sp. PCC 6803], encoded by tktA
   follows step 2
7. glycerone phosphate + D-erythrose 4-phosphate <=> D-sedoheptulose 1,7-bisphosphate (EC 4.1.2.13; SEDOBISALDOL-RXN)
   enzyme: sedoheptulose-1,7-bisphosphate aldolase, gene not recorded
   enzyme: sedoheptulose-1,7-bisphosphate aldolase, gene not recorded; cofactors: Zn2+
   enzyme: sedoheptulose bisphosphate aldolase [Escherichia coli], encoded by fbaA (b2925); located in cell wall (sensu Gram-negative Bacteria), inner membrane (sensu Gram-negative Bacteria), cytosol
   enzyme: sedoheptulose-1,7-bisphosphate aldolase [Synechocystis sp. PCC 6803], encoded by fbaA (sll0018), fbaB (slr0943)
   follows step 3
8. H2O + D-sedoheptulose 1,7-bisphosphate => D-sedoheptulose 7-phosphate + phosphate (EC 3.1.3.37; SEDOHEPTULOSE-BISPHOSPHATASE-RXN)
   enzyme: sedoheptulose bisphosphatase [Synechocystis sp. PCC 6803], encoded by slr2094; inhibited by AMP
9. D-sedoheptulose 7-phosphate + D-glyceraldehyde 3-phosphate <=> D-ribose 5-phosphate + D-xylulose 5-phosphate (EC 2.2.1.1; 1TRANSKETO-RXN)
   enzyme: sedoheptulose-7-phosphate:D-glyceraldehyde-3-phosphate glycoaldehyde transferase, gene not recorded (protein transketolase)
   enzyme: transketolase [Escherichia coli], encoded by tktB (b2465); located in cytosol
   enzyme: transketolase [Escherichia coli], encoded by tktA (b2935); cofactors: thiamine diphosphate, Mn2+, Mg2+; inhibited by aldehydo-D-arabinose 5-phosphate (competitive), 2'-methoxythiamine pyrophosphate; located in cytosol
   enzyme: sedoheptulose-7-phosphate:D-glyceraldehyde-3-phosphate glycoaldehyde transferase [Synechocystis sp. PCC 6803], encoded by tktA
   follows step 2
10. D-xylulose 5-phosphate <=> D-ribulose 5-phosphate (EC 5.1.3.1; RIBULP3EPIM-RXN)
   enzyme: ribulose-phosphate 3-epimerase [Mycoplasma pneumoniae], encoded by rpe (MPN_251)
   enzyme: ribulose phosphate 3-epimerase, gene not recorded
   enzyme: pentose-5-phosphate 3-epimerase, gene not recorded
   enzyme: ribulose-phosphate 3-epimerase [Escherichia coli], encoded by rpe (b3386); cofactors: Fe2+; located in cytosol
   enzyme: pentose-5-phosphate 3-epimerase [Synechocystis sp. PCC 6803], encoded by rpe
   enzyme: pentose-5-phosphate 3-epimerase [Escherichia coli], encoded by rpe
   follows step 6
11. D-ribose 5-phosphate <=> D-ribulose 5-phosphate (EC 5.3.1.6; RIB5PISOM-RXN)
   enzyme: ribose-5-phosphate isomerase A [Escherichia coli], encoded by rpiA (b2914); inhibited by aldehydo-D-arabinose 5-phosphate, AMP; located in cytosol
   enzyme: ribose 5-phosphate isomerase, gene not recorded
   enzyme: ribose-5-phosphate isomerase [Escherichia coli], encoded by rpiB (b4090); inhibited by iodoacetate; located in cytosol
   enzyme: ribose 5-phosphate isomerase [Synechocystis sp. PCC 6803], encoded by rpiA
   follows step 9
12. D-ribulose 5-phosphate + ATP <=> H+ + D-ribulose-1,5-bisphosphate + ADP (EC 2.7.1.19; PHOSPHORIBULOKINASE-RXN)
   enzyme: phosphoribulokinase, gene not recorded
   enzyme: phosphoribulokinase [Arabidopsis thaliana], encoded by PRK (At1g32060)
   enzyme: phosphoribulokinase [Synechocystis sp. PCC 6803], encoded by prk
   follows step 10
13. D-ribulose-1,5-bisphosphate + CO2 + H2O => 2 3-phospho-D-glycerate + 2 H+ (EC 4.1.1.39; RIBULOSE-BISPHOSPHATE-CARBOXYLASE-RXN)
   enzyme: ribulose bisphosphate carboxylase [Arabidopsis thaliana], encoded by RBCS-3B (At5g38410) + RBCL (AtCg00490), RBCL (AtCg00490) + RBCS-1A (At1g67090), RBCS-2B (At5g38420) + RBCL (AtCg00490), RBCS-1B (At5g38430) + RBCL (AtCg00490)
   enzyme: ribulose bisphosphate carboxylase [Synechocystis sp. PCC 6803], encoded by cbbS (slr0012) + cbbL (slr0009); activated by Mg2+ (allosteric)
   enzyme: ribulose bisphosphate carboxylase [Rhodospirillum rubrum], encoded by cbbM (P04718); cofactors: Mg2+
   enzyme: ribulose bisphosphate carboxylase [Thermococcus kodakarensis], encoded by rbcL (TK2290)
14. 3-phospho-D-glycerate <=> 2-phospho-D-glycerate (EC 5.4.2.12; 3PGAREARR-RXN)
   enzyme: 2,3-bisphosphoglycerate-independent phosphoglycerate mutase [Escherichia coli], encoded by gpmM (b3612); cofactors: Mn2+; located in cytosol
   enzyme: 2,3-bisphosphoglycerate-independent phosphoglycerate mutase [Mycoplasma pneumoniae], encoded by pgmI (MPN_628)
   enzyme: phosphoglycerate mutase [Methanothermobacter thermautotrophicus], encoded by apgM1 (MTH_1591), apgM2 (MTH_418)
   enzyme: 2,3-bisphosphoglycerate-independent phosphoglycerate mutase [Methanocaldococcus jannaschii], encoded by apgM1 (MJ1612); activated by Mg2+ (allosteric)
   enzyme: 2,3-bisphosphoglycerate-dependent phosphoglycerate mutase [Zea mays], encoded by PGAM-i (P30792); located in cytosol
   enzyme: phosphoglycerate mutase [Synechococcus elongatus], encoded by pgam1 (Q31R02)
   enzyme: 2,3-bisphosphoglycerate-independent phosphoglycerate mutase [Pyrococcus furiosus], encoded by pgm
15. 2-phospho-D-glycerate <=> phosphoenolpyruvate + H2O (EC 4.2.1.11; 2PGADEHYDRAT-RXN)
   enzyme: phosphoglycerate enolase [Homo sapiens], encoded by ENO2 (P09104), ENO3 (P13929), ENO1 (P06733); located in cytosol
   enzyme: enolase [Pyrococcus furiosus], encoded by eno (PF0215); cofactors: Mn2+, Mg2+; inhibited by citrate (competitive), D-threo-isocitrate
   enzyme: enolase [Saccharomyces cerevisiae], encoded by ENO2 (YHR174W)
   enzyme: enolase, gene not recorded (protein cytosolic enolase); activated by Mg2+; inhibited by diphosphate (competitive), Ni2+ (competitive), 2-phosphoglycolate (competitive), fluoride, Ca2+ (noncompetitive)
   enzyme: enolase, gene not recorded (protein Eno); cofactors: Mg2+; inhibited by phosphate (competitive), fluoride (competitive)
   enzyme: enolase [Hevea brasiliensis], encoded by ENO1 (Q9LEJ0)
   enzyme: enolase [Synechococcus elongatus], encoded by eno (Synpcc7942_0639)
   enzyme: enolase, gene not recorded
   enzyme: phosphopyruvate hydratase [Methanothermobacter thermautotrophicus], encoded by eno (MTH_43)
   enzyme: enolase [Escherichia coli], encoded by eno (b2779); cofactors: Mg2+; inhibited by fluoride; located in cytosol, extracellular space, cytoskeleton
   enzyme: enolase [Streptococcus mutans], encoded by eno (SMU_1247); activated by Mg2+ (allosteric); inhibited by fluoride (competitive), fluoride (noncompetitive), acidulated phosphate fluoride (competitive)
   enzyme: enolase [Mycoplasma pneumoniae], encoded by eno (MPN_606)
   enzyme: enolase [Lactobacillus plantarum], encoded by eno (Q5NJY7)
   enzyme: enolase [Arabidopsis thaliana], encoded by LOC2 (At2g36530); located in cytoplasm
   enzyme: enolase, gene not recorded (protein plastidic enolase); activated by Mg2+; inhibited by Ca2+ (competitive), 2-phosphoglycolate (competitive), diphosphate (competitive), fluoride, Ni2+ (competitive)
   enzyme: enolase [Thermotoga maritima], encoded by eno; located in cytosol
   enzyme: enolase [Methylobacterium extorquens], encoded by eno
16. H+ + phosphoenolpyruvate + ADP => pyruvate + ATP (EC 2.7.1.40; PEPDEPHOS-RXN)
   enzyme: pyruvate kinase, gene not recorded (protein pyruvate kinase α subunit + pyruvate kinase β subunit); cofactors: K+, Mg2+; activated by D-gluconate 6-phosphate (allosteric); inhibited by oxalate, 2-oxoglutarate, citrate
   enzyme: pyruvate kinase, gene not recorded (protein pyruvate kinase subunit); activated by Co2+ (allosteric), Mn2+ (allosteric), Mg2+ (allosteric), phosphoenolpyruvate (allosteric)
   enzyme: pyruvate kinase, gene not recorded (protein pyruvate kinase subunit); cofactors: K+, Mg2+; inhibited by β-D-fructose 1,6-bisphosphate, L-glutamate (allosteric), ATP (allosteric)
   enzyme: pyruvate kinase [Escherichia coli], encoded by pykF (b1676); cofactors: K+, Mg2+; activated by Ca2+, β-D-fructose 1,6-bisphosphate (allosteric), PTSH-MONOMER (allosteric); inhibited by ATP, Ca2+, GTP, succinyl-CoA; located in cytosol
   enzyme: pyruvate kinase [Synechococcus elongatus], encoded by pyk (Q31S39)
   enzyme: pyruvate kinase, gene not recorded (protein pyruvate kinase subunit); activated by Mg2+ (allosteric), Mn2+ (allosteric), β-D-fructose 1,6-bisphosphate (allosteric), ammonium (allosteric), K+ (allosteric); inhibited by phosphate (allosteric)
   enzyme: pyruvate kinase [Lactococcus lactis], encoded by pyk (LL1332); cofactors: Mg2+; activated by β-D-fructose 1,6-bisphosphate (allosteric)
   enzyme: pyruvate kinase [Homo sapiens], encoded by PKLR (P30613)
   enzyme: pyruvate kinase, gene not recorded; cofactors: K+, Mg2+; activated by L-aspartate (allosteric); inhibited by L-glutamate (allosteric), rutin, oxalate, quercetin
   enzyme: pyruvate kinase [Escherichia coli], encoded by pykA (b1854); cofactors: K+, Mg2+; activated by D-ribose 5-phosphate, AMP (allosteric), D-glucose 6-phosphate; inhibited by phosphate (noncompetitive); located in cytosol
   enzyme: pyruvate kinase [Thermotoga maritima], encoded by pyk (TM_0208)
   enzyme: pyruvate kinase, gene not recorded (protein pyruvate kinase subunit); cofactors: K+, Mg2+; activated by L-aspartate, CMP (allosteric), GMP, AMP, phosphate, L-tryptophan, GDP, 3-phospho-D-glycerate, UDP (allosteric); inhibited by oxalate (competitive), ATP (competitive), fumarate, ATP (noncompetitive), oxalate (noncompetitive), Ni2+, Ca2+, citrate
   enzyme: pyruvate kinase [Homo sapiens], encoded by PKM2 (P14618); located in cytosol
   enzyme: pyruvate kinase, gene not recorded
   enzyme: pyruvate kinase, gene not recorded; cofactors: Mn2+, Mg2+; activated by glucose-1,6-bisphosphate, β-D-fructose 1,6-bisphosphate, cyclic-AMP; inhibited by ADP, ATP, L-alanine (allosteric), Ca2+
   enzyme: pyruvate kinase [Thermoproteus tenax], encoded by pyk
   enzyme: pyruvate kinase [Pyrococcus furiosus], encoded by PF1188
   enzyme: pyruvate kinase [Streptococcus sanguinis], encoded by pykF
17. pyruvate + coenzyme A + NAD+ => acetyl-CoA + CO2 + NADH (EC 1.2.1.104; PYRUVDEH-RXN)
   enzyme: pyruvate dehydrogenase [Synechococcus elongatus], encoded by pdhB (Q31RZ4) + pdhA (Q31LU5) + pdhC (Q31PC1) + pdhD (Q31NZ1)
   enzyme: pyruvate dehydrogenase, gene not recorded (protein pyruvate dehydrogenase component E1β subunit + pyruvate dehydrogenase component E1α subunit + pyruvate dehydrogenase dihydrolipoamide acetyltransferase component + pyruvate dehydrogenase dihydrolipoamide dehydrogenase component + pyruvate dehydrogenase dihydrolipoamide dehydrogenase binding protein)
   enzyme: pyruvate dehydrogenase [Ascaris suum], encoded by DLD (Q9XLX6) + AF123459 (Q9XYS5) + DLAT (F1KT84) + PDHA1 (P26267) + PDHB (P26269)
   enzyme: pyruvate dehydrogenase [Mycoplasma pneumoniae], encoded by pdhB (MPN_392) + pdhA (MPN_393) + pdhC (MPN_391) + pdhD (MPN_390)
   enzyme: pyruvate dehydrogenase [Homo sapiens], encoded by PDHA1 (P08559) + PDHB (P11177) + DLAT (P10515) + PDHX (O00330) + DLD (P09622); located in mitochondrion
   enzyme: pyruvate dehydrogenase, gene not recorded (protein pyruvate dehydrogenase + dihydrolipoyl transacetylase + dihydrolipoyl dehydrogenase); cofactors: Mg2+; activated by palmitate; inhibited by oleate, NADH, acetyl-CoA
   enzyme: pyruvate dehydrogenase [Escherichia coli], encoded by lpd (b0116) + aceE (b0114); cofactors: thiamine diphosphate, FAD, Mg2+; located in inner membrane (sensu Gram-negative Bacteria), cytosol
   enzyme: pyruvate dehydrogenase [Escherichia coli], encoded by aceF
18. 2 acetyl-CoA <=> acetoacetyl-CoA + coenzyme A (EC 2.3.1.16, 2.3.1.9; ACETYL-COA-ACETYLTRANSFER-RXN)
   enzyme: acetyl-CoA C-acetyltransferase [Pseudomonas simiae], encoded by PS417_10515 (A0A1N7U0F8)
   enzyme: acetyl-CoA acetyltransferase [Homo sapiens], encoded by ACAT1 (P24752); activated by Na+ (allosteric), K+ (allosteric)
   enzyme: acetyl-CoA C-acetyltransferase [Enterococcus faecalis], encoded by mvaE (Q9FD70); inhibited by coenzyme A (competitive)
   enzyme: acetyl-CoA acetyltransferase [Clostridium kluyveri], encoded by thlA1 (A5N3I5); cofactors: L-selenomethionine
   enzyme: acetyl-CoA C-acetyltransferase, gene not recorded (protein acetyl-CoA C-acetyltransferase monomer)
   enzyme: acetyl-CoA acetyltransferase [Cupriavidus necator], encoded by phbA (H16_A1438)
   enzyme: acetyl-CoA C-acetyltransferase [Cupriavidus necator], encoded by bktB (H16_A1445)
   enzyme: acetoacetyl-CoA β-ketothiolase [Metallosphaera sedula], encoded by Msed_0656 (A4YEH9)
   enzyme: acetoacetyl-CoA thiolase, gene not recorded
   enzyme: acetyl-CoA acetyltransferase [Escherichia coli], encoded by atoB (b2224); inhibited by acetoacetyl-CoA; located in cytosol
   enzyme: acetyl-CoA acetyltransferase [Cereibacter sphaeroides], encoded by phaA (Q3IZW1)
   enzyme: acetyl-CoA acetyltransferase [Homo sapiens], encoded by ACAT2 (Q9BWD1)
   enzyme: acetyl-CoA acetyltransferase [Clostridium acetobutylicum], encoded by thl (CA_C2873); inhibited by iodoacetamide, 5,5'-dithio-bis-2-nitrobenzoate, coenzyme A (competitive), ATP, butanoyl-CoA; located in cytosol
   enzyme: acetyl-CoA C-acetyltransferase [Methylibium petroleiphilum PM1], encoded by Mpe_A3367 (A2SL81)
   enzyme: acetyl-CoA acetyltransferase [Saccharomyces cerevisiae], encoded by ERG10 (YPL028W); located in cytoplasm
   enzyme: acetyl-CoA acetyltransferase [Arabidopsis thaliana], encoded by AACT2, AACT1
   enzyme: acetyl-CoA acetyltransferase [Methanothermococcus thermolithotrophicus], encoded by mvaE (A0A384E138)
19. acetoacetyl-CoA + NADH + H+ <=> (S)-3-hydroxybutanoyl-CoA + NAD+ (EC 1.1.1.35; RXN-11662)
   enzyme: (S)-3-hydroxybutanoyl-CoA dehydrogeanse [Methylibium petroleiphilum PM1], encoded by mdpX (A2SP28)
   enzyme: (S)-3-hydroxybutyryl-CoA dehydrogenase [Metallosphaera sedula], encoded by Msed_0399 (A4YDS4)
   enzyme: hydroxybutyryl-coA dehydrogenase [Clostridium acetobutylicum], encoded by hbd (CA_C2708)
   enzyme: (S)-3-hydroxybutyryl-CoA dehydrogenase [Clostridium beijerinckii], encoded by hbd (Q8RMI3)
20. (S)-3-hydroxybutanoyl-CoA <=> H2O + crotonyl-CoA (EC 4.2.1.150; RXN-11667)
   enzyme: (S)-3-hydroxybutanoyl-CoA hydro-lyase (crotonoyl-CoA-forming), gene not recorded (protein enoyl-CoA hydratase subunit)
   enzyme: crotonase [Clostridium kluyveri], encoded by crt1 (A5N5C7)
   enzyme: crotonyl-CoA hydratase [Metallosphaera sedula], encoded by Msed_0399 (A4YDS4)
   enzyme: (S)-3-hydroxybutanoyl-CoA hydratase, gene not recorded (protein enoyl-CoA hydratase)
   enzyme: 3-hydroxybutyryl-CoA dehydratase [Clostridium acetobutylicum], encoded by crt (CA_C2712); inhibited by crotonyl-CoA
   enzyme: (S)-3-hydroxybutanoyl-CoA dehydrogenase [Pseudomonas putida], encoded by ech
21. crotonyl-CoA + NADH + H+ => butanoyl-CoA + NAD+ (EC 1.3.1.44; RXN-12558)
   enzyme: crotonyl-CoA reductase [Euglena gracilis], encoded by TER (Q5EU90); located in mitochondrion
22. butanoyl-CoA + NAD(P)H + H+ <=> 1-butanal + coenzyme A + NAD(P)+ (EC 1.2.1.57; BUTANAL-DEHYDROGENASE-RXN)
   enzyme: butanal dehydrogenase [Clostridium acetobutylicum], encoded by adhE2 (Q9ANR5), adhE (CA_P0162)
23. 1-butanal + NADH + H+ <=> butan-1-ol + NAD+ (EC 1.1.1.-; RXN-161)
   enzyme: butanol dehydrogenase [Clostridium acetobutylicum], encoded by adhE (CA_P0162), adhE2 (Q9ANR5)
   enzyme: butanol dehydrogenase [Clostridium acetobutylicum], encoded by bdhB (CA_C3298); cofactors: Zn2+
   enzyme: butanol dehydrogenase [Clostridium acetobutylicum], encoded by bdhA (CA_C3299); cofactors: Zn2+; inhibited by 4,7-phenanthroline, butan-1-ol (noncompetitive), (S)-NADHX (competitive), o-phenanthroline, butanoyl-CoA (competitive), coenzyme A (competitive), acetyl-CoA (competitive), ATP (competitive)
   enzyme: butyraldehyde reductase [Saccharomyces cerevisiae], encoded by YLL056C; inhibited by Zn2+, Cu2+, Ni2+
24. hν + a reduced plastocyanin + an oxidized ferredoxin [iron-sulfur] cluster [out] => an oxidized plastocyanin + a reduced ferredoxin [iron-sulfur] cluster [out] (EC 1.97.1.12; RXN-15479)
   enzyme: photosystem I [Synechocystis sp. PCC 6803], encoded by psaK2 (sll0629) + psaM (smr0005) + psaL (slr1655) + psaK1 (ssr0390) + psaJ (sml0008) + psaL (smr0004) + psaF (sll0819) + psaE (ssr2831) + psaD (slr0737) + psaC (ssl0563) + psaA (slr1834) + psaB (slr1835); located in thylakoid membrane
   enzyme: ferredoxin oxidoreductase [Chlamydomonas reinhardtii], encoded by psaC (Q00914); located in chloroplast
   enzyme: photosystem I [Arabidopsis thaliana], encoded by PsaO (At1g08380) + PsaG (At1g55670) + PsaK (At1g30380) + PsaF (At1g31330) + PsaH1 (At3g16140) + PsaL (At4g12800) + psaE2 (At2g20260) + psaC (AtCg01060) + psaD1 (At4g02770) + psaA (AtCg00350) + psaB (AtCg00340); located in plastid
   enzyme: photosystem I [Synechococcus elongatus], encoded by psaL (Synpcc7942_2342) + psaK (Q31R80) + psaJ (Synpcc7942_1249) + psaI (P95823) + psaF (Q31NT9) + psaE (Synpcc7942_1322) + psaD (Q31PI7) + psaC (Synpcc7942_0535) + psaA (Synpcc7942_2049) + psaB (Synpcc7942_2048); located in thylakoid membrane
   enzyme: photosystem I [Chlamydomonas reinhardtii], encoded by PsaO (A8JCL6) + PsaL (A8IL32) + PsaK (P14225) + psaJ (P59777) + PsaI (A8IFG7) + PsaH (P13352) + PsaG (P14224) + PsaF (P12356) + PsaE (P12352) + PsaD (Q39615) + psaC (Q00914) + psaB (P09144) + psaA (P12154); located in chloroplast
   enzyme: photosystem I [Chlamydomonas reinhardtii], encoded by PsaN (Q9AXJ2); located in chloroplast thylakoid membrane
   enzyme: photosystem I, encoded by PsaN (P49107;P49107)
   follows step 25
25. a plastoquinol + 2 oxidized plastocyanin + 2 H+ [out] => a plastoquinone + 2 reduced plastocyanin + 4 H+ (EC 7.1.1.6; PLASTOQUINOL--PLASTOCYANIN-REDUCTASE-RXN)
   enzyme: plastoquinol-plastocyanin reductase [Chlamydomonas reinhardtii], encoded by petA (P23577) + petB (Q00471) + petD (P23230) + petG (Q08362) + petL (P50369) + PETN (CHLREDRAFT_177155) + petM (Q42496) + petC (P49728)
   enzyme: plastoquinol-plastocyanin reductase [Synechococcus elongatus], encoded by petC (Synpcc7942_1232) + petM (Synpcc7942_2426) + petD (Synpcc7942_2332) + petG (Synpcc7942_1479) + petN (Synpcc7942_0475) + petB (Synpcc7942_2331) + petA (Synpcc7942_1231)
   follows step 26
26. hν + 2 plastoquinone + 4 H+ [out] + 2 H2O => 2 plastoquinol + 4 H+ + oxygen (EC 1.10.3.9; PSII-RXN)
   enzyme: photosystem II [Synechococcus elongatus], encoded by psbA1 (Synpcc7942_0424) + psbD1 (Synpcc7942_0655) + psbE (Synpcc7942_1177) + psbF (Synpcc7942_1176) + psbB (Synpcc7942_0697) + psbC (Synpcc7942_0656) + psbH (Synpcc7942_0225) + psbM (Synpcc7942_0699) + psbN (Synpcc7942_0224) + psbO (Synpcc7942_0294) + psbT (Synpcc7942_0696) + psbU (Synpcc7942_1882) + psbI (Synpcc7942_1705) + psbJ (Synpcc7942_1174) + psbK (Synpcc7942_0456) + psbL (Synpcc7942_1175) + psbV (Synpcc7942_2010) + psbX (Synpcc7942_2016)
   enzyme: photosystem II [Synechocystis sp. PCC 6803 substr. Kazusa], encoded by psbX (sml0002) + psb28 (sll1398) + psbV (sll0258) + psbU (sll1194) + psbO (sll0427) + psbN (smr0009) + psbM (sml0003) + psbL (smr0007) + psbK (sml0005) + psbJ (smr0008) + psbI (sml0001) + psbH (ssl2598) + psbC (sll0851) + psbB (slr0906) + psbA1 (slr1181) + psbD (sll0849); cofactors: Fe2+, Ca2+
   enzyme: photosystem II [Chlamydomonas reinhardtii], encoded by Lhcb4 (Q93WD2) + PSBO (P12853) + PSBQ (P12852) + psbT (P37256) + psbM (P92277) + psbL (P32974) + psbJ (O19930) + psbH (P22666) + psbA (P07753) + psbD (P06007) + psbE (P48268) + psbB (P37255) + psbC (P10898) + psbK (P18263) + psbW (Q9SPI9) + psbZ (P92276)
   enzyme: photosystem II [Arabidopsis thaliana], encoded by PSBS (At1g44575) + PSBQ1 (At4g21280) + PPD1 (At4g15510) + PPD3 (At1g76450) + PPD4 (At1g77090) + PPD5 (At5g11450) + PPD6 (At3g56650) + psbI (AtCg00080) + psbH (AtCg00710) + psbE (AtCg00580) + psbC (AtCg00280) + psbB (AtCg00680) + PSBO1 (At5g66570) + PSBR (At1g79040) + PSBY (At1g67740) + ALB3 (At2g28800) + PSBW (At2g30570) + psbD (AtCg00270) + psbA (AtCg00020)
27. NADP+ + H+ + 2 reduced ferredoxin [iron-sulfur] cluster <=> 2 oxidized ferredoxin [iron-sulfur] cluster + NADPH (EC 1.18.1.2; 1.18.1.2-RXN)
   enzyme: ferredoxin—NADP+ reductase [Saccharomyces cerevisiae], encoded by ARH1 (YDR376W)
   enzyme: ferredoxin-NADP oxidoreductase [Synechococcus elongatus], encoded by petH (Q31PL1); cofactors: FAD; located in thylakoid membrane
   enzyme: ferredoxin-NADP+ reductase [Escherichia coli], encoded by fpr (b3924); cofactors: FAD

Genes (178): PGK2, pgk, PGK, PGK1, GapA-1, tpiA, TPI1, CTIMC, MJ1585, ALDOC, FBA2, ALDOA, fbaA, aroA', FBA1, fbaB, fba, ALDOB, FINS1, fbp, FBP1, slr2094, FBP2, glpX, HCEF1, phoA, ybhA, yggF, tktA, tktB, rpe, rpiA, rpiB, PRK, prk, RBCS-3B, RBCL, cbbS, cbbL, RBCS-1A, RBCS-2B, RBCS-1B, cbbM, rbcL, gpmM, pgmI, apgM1, PGAM-i, apgM2, pgam1, pgm, ENO2, eno, ENO1, ENO3, LOC2, pykF, pyk, PKLR, pykA, PKM2, PF1188, pdhB, pdhA, pdhC, pdhD, DLD, AF123459, DLAT, PDHA1, PDHB, PDHX, lpd, aceE, aceF, PS417_10515, ACAT1, mvaE, thlA1, phbA, bktB, Msed_0656, atoB, phaA, ACAT2, thl, Mpe_A3367, ERG10, AACT2, AACT1, mdpX, Msed_0399, hbd, crt1, crt, ech, TER, adhE2, adhE, bdhB, bdhA, YLL056C, psaK2, psaM, psaL, psaK1, psaJ, psaF, psaE, psaD, psaC, psaA, psaB, PsaO, PsaG, PsaK, PsaF, PsaH1, PsaL, psaE2, psaD1, psaK, psaI, PsaI, PsaH, PsaE, PsaD, PsaN, petA, petB, petD, petG, petL, PETN, petM, petC, petN, psbA1, psbD1, psbE, psbF, psbB, psbC, psbH, psbM, psbN, psbO, psbT, psbU, psbI, psbJ, psbK, psbL, psbV, psbX, psb28, psbD, Lhcb4, PSBO, PSBQ, psbA, psbW, psbZ, PSBS, PSBQ1, PPD1, PPD3, PPD4, PPD5, PPD6, PSBO1, PSBR, PSBY, ALB3, PSBW, ARH1, petH, fpr

Identifier: PWY-6886
Pathway class: Fermentation to Alcohols
Sub-pathways: Calvin-Benson-Bassham cycle; photosynthesis light reactions; pyruvate fermentation to butanol II (engineered)
Expected taxonomic range: Clostridia; Euglenozoa; Cyanobacteriota
Key reactions: photosystem II; photosystem I; ribulose bisphosphate carboxylase
